3-oxo-(7Z)-tetradecenoyl-CoA + CoA = (5Z)-dodecenoyl-CoA + acetyl-CoA
Rhea reaction RHEA:82943

Left side:
- 3-oxo-(7Z)-tetradecenoyl-CoA [(Z)-3-oxotetradec-7-enoyl-CoA(4−)]: CHEBI:232679; formula C35H54N7O18P3S, charge -4; SMILES CCCCCC/C=C\CCCC(=O)CC(=O)SCCNC(=O)CCNC(=O)[C@H](O)C(C)(C)COP(=O)([O-])OP(=O)([O-])OC[C@H]1O[C@@H](n2cnc3c(N)ncnc32)[C@H](O)[C@@H]1OP(=O)([O-])[O-]
- CoA [coenzyme A(4−)]: CHEBI:57287; formula C21H32N7O16P3S, charge -4; SMILES CC(C)(COP(=O)([O-])OP(=O)([O-])OC[C@H]1O[C@@H](n2cnc3c(N)ncnc32)[C@H](O)[C@@H]1OP(=O)([O-])[O-])[C@@H](O)C(=O)NCCC(=O)NCCS
Right side:
- (5Z)-dodecenoyl-CoA [cis-dodec-5-enoyl-CoA(4-)]: CHEBI:230464; formula C33H52N7O17P3S, charge -4; SMILES CCCCCC/C=C\CCCC(=O)SCCNC(=O)CCNC(=O)[C@H](O)C(C)(C)COP(=O)([O-])OP(=O)([O-])OC[C@H]1O[C@@H](n2cnc3c(N)ncnc32)[C@H](O)[C@@H]1OP(=O)([O-])[O-]
- acetyl-CoA [acetyl-CoA(4−)]: CHEBI:57288; formula C23H34N7O17P3S, charge -4; SMILES CC(=O)SCCNC(=O)CCNC(=O)[C@H](O)C(C)(C)COP(=O)([O-])OP(=O)([O-])OC[C@H]1O[C@@H](n2cnc3c(N)ncnc32)[C@H](O)[C@@H]1OP(=O)([O-])[O-]
Reaction SMILES (left to right): CCCCCC/C=C\CCCC(=O)CC(=O)SCCNC(=O)CCNC(=O)[C@H](O)C(C)(C)COP(=O)([O-])OP(=O)([O-])OC[C@H]1O[C@@H](N2C=NC3=C2N=CN=C3N)[C@H](O)[C@@H]1OP(=O)([O-])[O-].CC(C)(COP(=O)([O-])OP(=O)([O-])OC[C@H]1O[C@@H](N2C=NC3=C2N=CN=C3N)[C@H](O)[C@@H]1OP(=O)([O-])[O-])[C@@H](O)C(=O)NCCC(=O)NCCS>>CCCCCC/C=C\CCCC(=O)SCCNC(=O)CCNC(=O)[C@H](O)C(C)(C)COP(=O)([O-])OP(=O)([O-])OC[C@H]1O[C@@H](N2C=NC3=C2N=CN=C3N)[C@H](O)[C@@H]1OP(=O)([O-])[O-].CC(=O)SCCNC(=O)CCNC(=O)[C@H](O)C(C)(C)COP(=O)([O-])OP(=O)([O-])OC[C@H]1O[C@@H](N2C=NC3=C2N=CN=C3N)[C@H](O)[C@@H]1OP(=O)([O-])[O-]
Status: preliminary, chemically balanced.
Gene Ontology function: GO:0003988 acetyl-CoA C-acyltransferase activity
Comment: Inferred from experimental evidence in parent RHEA:78899.
Specific form of: a long-chain fatty acyl-CoA + acetyl-CoA = a long-chain 3-oxo-fatty acyl-CoA + CoA (RHEA:78899)

Enzymes curated in Swiss-Prot (6 proteins, 6 organisms):
- Bos taurus (Bovine): HADHB, Trifunctional enzyme subunit beta, mitochondrial (O46629; physiological direction left-to-right; by similarity)
- Homo sapiens (Human): HADHB, Trifunctional enzyme subunit beta, mitochondrial (P55084; physiological direction left-to-right; curator inference; PMID:1550553, PMID:38372965)
- Macaca fascicularis (Crab-eating macaque) (Cynomolgus monkey): HADHB, Trifunctional enzyme subunit beta, mitochondrial (Q8HXX4; physiological direction left-to-right; by similarity)
- Mus musculus (Mouse): Hadhb, Trifunctional enzyme subunit beta, mitochondrial (Q99JY0; physiological direction left-to-right; by similarity)
- Pan troglodytes (Chimpanzee): HADHB, Trifunctional enzyme subunit beta, mitochondrial (Q5R1W7; physiological direction left-to-right; by similarity)
- Rattus norvegicus (Rat): Hadhb, Trifunctional enzyme subunit beta, mitochondrial (Q60587; physiological direction left-to-right; by similarity)

Literature: PMID:26474213
